Ortholog: xyloglucan:xyloglucosyl transferase TCH4
KEGG ortholog K14504
Symbol: TCH4
EC: 2.4.1.207

Pathways
  Plant hormone signal transduction (map04075)

Functional classification
  Enzymes > 2. Transferases > 2.4  Glycosyltransferases > 2.4.1  Hexosyltransferases > 2.4.1.207  xyloglucan:xyloglucosyl transferase

Genes in model organisms
  Arabidopsis thaliana (thale cress): TCH4

Cross-references
  GO: 0016762

References
  Xu W et al. Arabidopsis TCH4, regulated by hormones and the environment, encodes a xyloglucan endotransglycosylase. Plant Cell 7:1555-67 (1995) PMID:7580251
  Friedrichsen D and Chory J. Steroid signaling in plants: from the cell surface to the nucleus. Bioessays 23:1028-36 (2001) doi:10.1002/bies.1148
